3-Amino-4,7-dihydroxycoumarin <=> 3-Amino-4,7-dihydroxy-8-chlorocoumarin
KEGG reaction R06766

## Equation
3-Amino-4,7-dihydroxycoumarin <=> 3-Amino-4,7-dihydroxy-8-chlorocoumarin

## Compounds
* 3-Amino-4,7-dihydroxycoumarin (C12468, C9H7NO4)
* 3-Amino-4,7-dihydroxy-8-chlorocoumarin (C12469, C9H6ClNO4)

## Substrate-product pairs
* 3-Amino-4,7-dihydroxycoumarin / 3-Amino-4,7-dihydroxy-8-chlorocoumarin (RC01363)

## Pathways
* Novobiocin biosynthesis (map00401)
* Biosynthesis of secondary metabolites (map01110)

## Orthologs
* clorobiocin biosynthesis protein Clo-hal (clohal, K12714)

## Comment
* non-heam halogenase, Clohal
